# The Firmicute Prophage XhlA Holin (XhlA) Family (TC 1.E.65)

Transporter Classification Database family. Class 1: Channels/Pores; subclass 1.E: Holins.

The Firmicute Prophage XhlA Holin (XhlA) Family This family consists of putative holin/endolysin proteins of about 80 aas with one C-terminal TMS. Some are labeled 'holin' while other are termed 'XhlA hemolysin', and a few are named 'XhlB'.